# THAP1 (THAP domain containing 1)

Organism: Homo sapiens
Source: OmniPath curated transcription factor targets

Targets, with the resources that list them (2):
- SPON2 (spondin 2): ENCODE-distal
- FGFR3 (fibroblast growth factor receptor 3): DoRothEA, ENCODE-distal, HOCOMOCO, ReMap
